lmx1bb (ZFIN:ZDB-GENE-050114-2)
Organism: Danio rerio
Type: Gene Ontology causal activity model

Annotated activities:
- lmx1bb acts causally upstream of or within glutamatergic neuron differentiation [mutant phenotype: PMID 27553035]
- lmx1bb acts causally upstream of or within closure of optic fissure [genetic interaction: PMID 19500562]
- lmx1bb acts causally upstream of or within auditory receptor cell development [mutant phenotype: PMID 17574823]
- lmx1bb acts causally upstream of or within optic cup morphogenesis involved in camera-type eye development [genetic interaction: PMID 19500562]
- lmx1bb acts causally upstream of or within semicircular canal morphogenesis [mutant phenotype: PMID 17574823]
- lmx1bb acts causally upstream of or within otolith morphogenesis [mutant phenotype: PMID 17574823]
- lmx1bb acts causally upstream of or within inner ear morphogenesis [mutant phenotype: PMID 23052906]
- lmx1bb acts causally upstream of or within retina development in camera-type eye [genetic interaction: PMID 19500562]
- lmx1bb acts causally upstream of or within pronephric glomerulus morphogenesis [genetic interaction: PMID 23990680]
- lmx1bb acts causally upstream of or within fourth ventricle development [genetic interaction: PMID 18191121]
- lmx1bb acts causally upstream of or within midbrain-hindbrain boundary development [genetic interaction: PMID 15944182]
- lmx1bb acts causally upstream of or within podocyte development [mutant phenotype: PMID 24854274]